FARP2
Organism: Homo sapiens
Protein name: FERM, ARHGEF and pleckstrin domain-containing protein 2

Receptors in cell-cell communication lists:
1. PLXNA1 (Plexin-A1): listed by CellTalkDB, EMBRACE (via LIANA), LIANA consensus, LRdb, OmniPath ligrecextra, Ramilowski 2015, iTALK; putative; PMID 32196115
2. PLXNA2 (Plexin-A2): listed by CellTalkDB, EMBRACE (via LIANA), LIANA consensus, LRdb, OmniPath ligrecextra, Ramilowski 2015, iTALK; putative; PMID 32196115
3. PLXNA3 (Plexin-A3): listed by CellTalkDB, EMBRACE (via LIANA), LIANA consensus, LRdb, OmniPath ligrecextra, Ramilowski 2015, iTALK; putative; PMID 32196115
4. PLXNA4 (Plexin-A4): listed by CellTalkDB, EMBRACE (via LIANA), LIANA consensus, LRdb, OmniPath ligrecextra, Ramilowski 2015, iTALK; putative; PMID 32196115